hercynylselenocysteine (cpd31962) in ModelSEED biochemistry

formula C12H20N4O4Se, charge 0, mass 363.274; SMILES C[N+](C)(C)[C@@H](Cc1c[nH]c([Se]C[C@H]([NH3+])C(=O)[O-])n1)C(=O)[O-]; InChIKey WUKYFFAYSLDGLI-IUCAKERBSA-N

Synonyms: (2R)-2-azaniumyl-3-({4-[(2S)-2-carboxylato-2-(trimethylazaniumyl)ethyl]-1H-imidazol-2-yl}selanyl)propanoate

MetaCyc CPD-17044; ChEBI 82705

Formed in:
- O2 + Hercynine + Selenocysteine => H2O + hercynylselenocysteine (rxn45483)
- O2 + 2 Hercynine + 2 Selenocysteine => 2 H2O + 2 hercynylselenocysteine (rxn51581)
- NH3 + Pyruvate + selenoneine => H2O + hercynylselenocysteine (rxn51584)